Relations of Homo sapiens MECR in Comparative Toxicogenomics Database, through Pathway Commons
Pathway Commons computed the links between genes from records about chemicals. Many just mean that two genes share a chemical or a treatment in the cited papers.

MECR has its expression controlled by INS [PMID 28628672].
MECR has its state changed by AQP7 [PMID 11972053, 32406909]; AQP9 [PMID 11972053, 19341753, 32406909]; AS3MT [PMID 28537708, 32406909]; CTSL [PMID 23968587, 32406909]; GSTO1 [PMID 16930657, 32406909]; PNP [PMID 12928150, 19248796, 32406909]; SLCO1B1 [PMID 16479312, 32406909].
MECR is affected by 2,3,7,8-tetrachlorodibenzodioxine [PMID 16267337, 19684285, 33387578]; 3-isobutyl-1-methyl-7H-xanthine [PMID 28628672]; 5-aza-2'-deoxycytidine [PMID 17908484]; Bisphenol B [PMID 34186270]; GW 4064 [PMID 30611723]; GW 7647 [PMID 30611723]; N(alpha)-methyl-L-tryptophan [PMID 31054353]; acrolein [PMID 32699268]; alpha-pinene [PMID 32699268]; arsenite(3-) [PMID 32406909]; benzo[a]pyrene [PMID 27901495]; bisphenol A [PMID 28628672, 31601247]; bisphenol F [PMID 34186270]; cannabidiol [PMID 27714895]; copper(II) sulfate [PMID 19549813]; dexamethasone [PMID 28628672]; doxorubicin [PMID 29803840]; indometacin [PMID 28628672]; isotretinoin [PMID 20436886]; methotrexate [PMID 17400583]; oleic acid [PMID 30611723]; ozone [PMID 32699268, 35430440]; tris(2-butoxyethyl) phosphate [PMID 29024780]; urethane [PMID 28818685]; volatile organic compound [PMID 32699268].
MECR is in a complex with G3BP1.